Mebhydrolin H1-Antihistamine Action (SMP0061052, PW062003)

Organism: Homo sapiens
Category: Metabolite Pathway / Drug Action

Summary:
Mebhydrolin is a first-generation H1-antihistamine. H1-antihistamines interfere with the agonist action of histamine at the H1 receptor and are administered to attenuate inflammatory process in order to treat conditions such as allergic rhinitis, allergic conjunctivitis, and urticaria. Reducing the activity of the NF-κB immune response transcription factor through the phospholipase C and the phosphatidylinositol (PIP2) signalling pathways also decreases antigen presentation and the expression of pro-inflammatory cytokines, cell adhesion molecules, and chemotactic factors. Furthermore, lowering calcium ion concentration leads to increased mast cell stability which reduces further histamine release. First-generation antihistamines readily cross the blood-brain barrier and cause sedation and other adverse central nervous system (CNS) effects (e.g. nervousness and insomnia). Second-generation antihistamines are more selective for H1-receptors of the peripheral nervous system (PNS) and do not cross the blood-brain barrier. Consequently, these newer drugs elicit fewer adverse drug reactions.

Steps:
1. Transport: Calcium [Endoplasmic Reticulum] => Calcium [Cytoplasm]; transporter: Inositol 1,4,5-trisphosphate receptor type 1 (ITPR1)
2. Histamine H1 receptor (Homo sapiens)_Gαq (Homo sapiens)_Guanosine diphosphate_Gβγ (Homo sapiens) (HRH1, GNAQ, GNB1, GNG2) => Histamine_Histamine H1 receptor (Homo sapiens) (HRH1) + Guanosine triphosphate_Gαq (Homo sapiens) (GNAQ) + Gβγ (GNB1, GNG2); in Cell Membrane
3. Water + phosphatidylinositol 4,5-bisphosphate => 1,2-diacyl-sn-glycerol + Inositol 1,4,5-trisphosphate; catalysed by 1-phosphatidylinositol 4,5-bisphosphate phosphodiesterase beta-1 (PLCB1); in Cell Membrane

Regulation:
[Guanosine triphosphate:Gαq] activates (+) Phospholipase C, beta 1
Histamine activates (+) [Histamine H1 receptor:Gαq:Guanosine diphosphate:Gβγ]
1,2-Diacyl-sn-glycerol activates (+) protein kinase C beta
Inositol 1,4,5-trisphosphate activates (+) Inositol 1,4,5-trisphosphate receptor type 1 (ITPR1)
protein kinase C beta activates (+) Nuclear factor NF-kappa-B p105 subunit (NFKB1)
Calcium activates (+) protein kinase C beta
Mebhydrolin inhibits (-) [Histamine:Histamine H1 receptor]

Linked pathways:
Mast Cells Release Histamine via Histamine

Proteins:
Gβ (GNB1, P62873); Protein kinase C beta type (PRKCB, P05771); Inositol 1,4,5-trisphosphate receptor type 1 (ITPR1, Q14643); Guanine nucleotide-binding protein G(q) subunit alpha (GNAQ, P50148); 1-phosphatidylinositol 4,5-bisphosphate phosphodiesterase beta-1 (PLCB1, Q9NQ66); Gγ (GNG2, P59768); Nuclear factor NF-kappa-B p105 subunit (NFKB1, P19838); Histamine H1 receptor (HRH1, P35367)

Metabolites:
1,2-diacyl-sn-glycerol; Calcium; Guanosine diphosphate; Guanosine triphosphate; Histamine; Inositol 1,4,5-trisphosphate; Mebhydrolin; Water; phosphatidylinositol 4,5-bisphosphate

References:
PMID 22035879, PMID 7913608, PMID 2174351, PMID 6119605, PMID 11118617, PMID 10760467, PMID 9628581, PMID 27108799, PMID 3095147, PMID 16710414, PMID 10833460, PMID 17974005